CEBPD (Homo sapiens): relations recorded in PhosphoSitePlus

CEBPD has its phosphorylation controlled by CSNK2A1 [PMID 25680545]; GSK3B [PMID 23993701].